MNXR101301: reaction in the MetaNetX namespace

Reaction: UDP (MNXM1102128) + Ncl4fn4m2masn (MNXM165000) = UDP-N-acetyl-alpha-D-glucosamine (MNXM1104529) + L4fn4m2masn (MNXM162679)
Not balanced or not checked.
Compounds:
- UDP (MNXM1102128; chebi:58223), C9H11N2O12P2, charge -3, SMILES O=C1C=CN([C@@H]2O[C@H](COP(=O)([O-])OP(=O)([O-])[O-])[C@@H](O)[C@H]2O)C(=O)N1
- Ncl4fn4m2masn (MNXM165000; biggM:ncl4fn4m2masn)
- UDP-N-acetyl-alpha-D-glucosamine (MNXM1104529; chebi:57705), C17H25N3O17P2, charge -2, SMILES CC(=O)N[C@H]1[C@@H](OP(=O)([O-])OP(=O)([O-])OC[C@H]2O[C@@H](N3C=CC(=O)NC3=O)[C@H](O)[C@@H]2O)O[C@H](CO)[C@@H](O)[C@@H]1O
- L4fn4m2masn (MNXM162679; biggM:l4fn4m2masn)

The same reaction in each source database:
- BiGG M16N12N3T2g: H+ + UDP C9H11N2O12P2 + Ncl4fn4m2masn[g] = UDP-N-acetyl-D-glucosamine + L4fn4m2masn[g]
